Renin-angiotensin-aldosterone system
Aging- and gender-related modulation of RAAS: potential implications in COVID-19 disease. Laura Monteonofrio, et al. Vasc Biol. 2021;3(1):R1-R14. PMC7849461, F2

Renin-angiotensin-aldosterone system. Renin secretion is the first step in the activation of the RAAS pathway. Renin cleaves angiotensinogen to form Ang I, which is then transformed into Ang II by ACE and chymase enzyme. Specific receptors, AT1R and AT2R, can then bind Ang II. AT1R stimulates blood pressure, cardiac remodeling, and atherosclerosis, whereas AT2R has opposite effects. ACE2 cleaves Ang I and Ang II to form Ang(1–9) to Ang(1–7), respectively. Ang(1–7) induces vasodilation, anti-inflammatory, antifibrotic, and anti-remodeling effects, through MasR and AT2R. ACE, angiotensin-converting enzyme; ACE2, angiotensin-converting enzyme 2; Ang, angiotensin; AT1R, angiotensin II type 1 receptor; AT2R, angiotensin II type 2 receptor; MasR, Mas receptor.

Text mining of the figure suggests these Homo sapiens genes: ACE2, ACE, SMAD3, IL1B
Text mining of the figure suggests these Mus musculus genes: Ace2, Ace, Smad3
